# quetiapine
Type: chemical
Organism: Homo sapiens
Identifier: CHEBI:8707

Targets:
- quetiapine (chemical) up-regulates the activity of HTR1A by chemical activation. PMID 8935801, PMID 9760039
- quetiapine (chemical) up-regulates the activity of HTR1D by chemical activation. PMID 8935801
- quetiapine (chemical) up-regulates the activity of HTR1E by chemical activation. PMID 8935801
- quetiapine (chemical) up-regulates the activity of HTR1F by chemical activation. PMID 8935801
- quetiapine (chemical) up-regulates the activity of HTR2A by chemical activation. PMID 8935801
- quetiapine (chemical) down-regulates the activity of HRH1 by chemical inhibition. PMID 8935801